EC 3.1.4.4: phospholipase D (BRENDA) (part 1 of 23)
BRENDA pathways: degradation of aromatic, nitrogen containing compounds; glycine betaine biosynthesis
KEGG pathways: Aminobenzoate degradation; Biosynthesis of secondary metabolites; Ether lipid metabolism; Glycerophospholipid metabolism; Microbial metabolism in diverse environments; Sphingolipid metabolism
MetaCyc pathways: anandamide biosynthesis I; choline biosynthesis III; palmitoyl ethanolamide biosynthesis; phosphatidate metabolism, as a signaling molecule; phosphatidylserine biosynthesis I; phospholipases

Protein:
- Citrus sinensis, Actinomadura sp., Rattus norvegicus, Neurospora crassa, Streptomyces chromofuscus, Streptomyces hachijoensis, Haemophilus parainfluenzae, Streptomyces antibioticus, Homo sapiens, Arabidopsis sp., Brassica oleracea, Mus musculus, Oryza sativa, Spuriopimpinella brachycarpa, Zea mays, Sus scrofa, Bos taurus, Salmonella enterica subsp. enterica serovar Typhimurium, Streptomyces cinnamoneus, Streptomyces lydicus, Streptomyces spp., Saccharomyces cerevisiae, Streptomyces sp., Daucus carota, Mycobacterium tuberculosis variant bovis, Chlorocebus aethiops, Dictyostelium discoideum, Papaver somniferum, Streptoverticillium reticulum, Arabidopsis thaliana, Drosophila melanogaster, Arachis hypogaea, Oryctolagus cuniculus, Citrullus lanatus, Avena sativa, Streptomyces halstedii subsp. scabies, Streptomyces halstedii subsp. scabies K6, Streptomyces septatus, Streptomyces septatus TH-2, Solanum lycopersicum, Nicotiana tabacum, Streptomyces sp. CS-57, Shewanella sp., Neisseria gonorrhoeae, Brassica juncea, Triticum turgidum subsp. durum, Cucumis sativus, Vigna unguiculata, Streptomyces olivochromogenes, Allium sativum, Sorghum bicolor, Cricetulus griseus, Streptomyces tendae, Streptomyces halstedii, Streptomyces sp. PMF, Silybum marianum, Aplysia kurodai, Helianthus annuus, Capsella bursa-pastoris, Actinomadura sp. 362, Pseudomonas aeruginosa, Streptomyces mobaraensis, Acinetobacter radioresistens, Acinetobacter radioresistens a2 [Witt 1987, Kokusho 1987, Taki 1981, Chakravarti 1981, Taki 1979, Imamura 1979, Okawa 1974, Astrachan 1973, Suzuki 1999, Hodgkin 1999, Vinggaard 1995, Pappan 1999, Min 1998, Brown 1995, Okamura 1994, Kim 1996, Rumenapp 1997, Zhao 1997, Salvador 1998, Ogino 1999, Shimbo 1993, Shimbo 1990, Ueda 2001, Aurich 2002, Tang 2002]
- further papers [El Kirat 2002, Lim 2002, Bossi 2001, Huang 2000, Devlin 2000, Sharma 2001, Meacci 2004, Johansen 1996, Chen 2004, Lu 2004, Kam 2004a, Zouwail 2005, Kuan 2005, Grab 2004, El Kirat.K.; Chauvet 2004, Yang 2004, Oblozinsky 2005, Kim 2006a, Tou 2005, Varadharaj 2006, Chien 2004, Cohen 2004, Kim 2004a, Uhm 2005, Connolly 2006]
- further papers [Cadwallader 2004, Kim 2004b, Kam 2004b, Paruch 2006, Tomassen 2004, Laulagnier 2004, Komati 2004, Yoon 2005, Lee 2004, Kageyama 2004, Pappan 2004, Stahelin 2004, Chae 2005, Kim 2006b, Henage 2006, LaLonde 2005, Lee 2005, Teotia 2004, Peng 2005, Kurz 2004b, Weismüller 2004, Albert 2005, Karakurt 2004, Kabachevskaya 2006, Ahn 2005]
- further papers [Ueda 2005, Sato 2004, Pasquare 2004, Singh 2005, Mateos 2006, Komati 2005, Hui 2004, Choi 2004, BBargmann 2006, Zonia 2004, Hornberger 2006, Motes 2005, Kotel'nikova 2004, Benitez-Rajal 2006, Simkhada 2007, Cho 2007, Wagner 2007, Tsuruta 2007, LaLonde 2006, Gadir 2007, Edwards 2006, Paruch 2007, Kato 2007, Birbes 2006, Alvarez-Breckenridge 2007]
- further papers [Krisanaprakornkit 2008, Khatoon 2007, Iyer 2006, Fedeli 2006, Benzaria 2007, Lee 2006, Rose 2006, Navari-Izzo 2006, Li 2006, Mao 2007, Ben Ali 2007, Uesugi 2007, Kim 2010, Cho 2008, Simkhada 2009a, Simkhada 2009b, Disse 2009, Apostolakos 2008, Dippe 2008, Kuppe 2008, Khatoon 2008, Bargmann 2009b, Masayama 2009, Monreal 2010, Taves 2008]

References:
[Witt 1987] Witt, W.; Yelenosky, G.; Mayer, R.T. Purification of phospholipase D from citrus callus tissue (1987), Arch. Biochem. Biophys., 259, 164-170.
[Kokusho 1987] Kokusho, Y.; Kato, S.; Machida, H.; Iwasaki, S. Purification and properties of phospholipase D from Actinomadura sp.strain no.362 (1987), Agric. Biol. Chem., 51, 2515-2524.
[Taki 1981] Taki, T.; Kanfer, J.N. Phospholipase D from rat brain (1981), Methods Enzymol., 71, 746-750.
[Chakravarti 1981] Chakravarti, D.N.; Chakravarti, B.; Chakrabarti, P. Studies on phospholipase activities in Neurospora crassa conidia (1981), Arch. Biochem. Biophys., 206, 392-402.
[Taki 1979] Taki, T.; Kanfer, J.N. Partial purification and properties of a rat brain phospholipase (1979), J. Biol. Chem., 254, 9761-9765.
[Imamura 1979] Imamura, S.; Horiuti, Y. Purification of Streptomyces chromofuscus phospholipase D by hydrophobic affinity chromatography on palmitoyl cellulose (1979), J. Biochem., 85, 79-95.
[Okawa 1974] Okawa, Y.; Yamaguchi, T. Studies on phospholipases from Streptomyces (1974), J. Biochem., 78, 363-372.
[Astrachan 1973] Astrachan, L. The bond hydrolyzed by cardiolipin-specific phospholipase D (1973), Biochim. Biophys. Acta, 296, 79-88.
[Suzuki 1999] Suzuki, A.; Kakuno, K.; Iwasaki, Y.; Yamane, T. Crystallization and preliminary X-ray diffraction studies of phospholipase D from Streptomyces antibioticus (1999), Acta Crystallogr. Sect. D, 55, 317-319.
[Hodgkin 1999] Hodgkin, M.N.; Clark, J.M.; Rose, S.; Saqib, K.; Wakelam, M.J. Characterization of the regulation of phospholipase D activity in the detergent-insoluble fraction of HL60 cells by protein kinase C and small G-proteins (1999), Biochem. J., 339, 87-93.
[Vinggaard 1995] Vinggaard, A.M.; Hansen, H.S. Characterization and partial purification of phospholipase D from human placenta (1995), Biochim. Biophys. Acta, 1258, 169-176.
[Pappan 1999] Pappan, K.; Wang, X. Molecular and biochemical properties and physiological roles of plant phospholipase D (1999), Biochim. Biophys. Acta, 1439, 151-166.
[Min 1998] Min, D.S.; Park, S.K.; Exton, J.H. Characterization of a rat brain phospholipase D isozyme (1998), J. Biol. Chem., 273, 7044-7051.
[Brown 1995] Brown, H.A.; Gutowski, S.; Kahn, R.A.; Sternweis, P.C. Partial purification and characterization of Arf-sensitive phospholipase D from porcine brain (1995), J. Biol. Chem., 270, 14935-14943.
[Okamura 1994] Okamura, S.; Yamashita, S. Purification and characterization of phosphatidylcholine phospholipase D from pig lung (1994), J. Biol. Chem., 269, 31207-31213.
[Kim 1996] Kim, J.H.; Suh, Y.J.; Lee, T.G.; Kim, Y.; Bae, S.S.; Kim, M.J.; Lambeth, J.D.; Suh, P.G.; Ryu, S.H. Inhibition of phospholipase D by a protein factor from bovine brain cytosol. Partial purification and characterization of the inhibition mechanism (1996), J. Biol. Chem., 271, 25213-25219.
[Rumenapp 1997] Rumenapp, U.; Schmidt, M.; Wahn, F.; Tapp, E.; Grannass, A.; Jakobs, K.H. Characteristics of protein-kinase-C- and ADP-ribosylation-factor-stimulated phospholipase D activities in human embryonic kidney cells (1997), Eur. J. Biochem., 248, 407-414.
[Zhao 1997] Zhao, Y.; Stuckey, J.A.; Lohse, D.L.; Dixon, J.E. Expression, characterization, and crystallization of a member of the novel phospholipase D family of phosphodiesterases (1997), Protein Sci., 6, 2655-2658.
[Salvador 1998] Salvador, G.A.; Giusto, N.M. Characterization of phospholipase D activity in bovine photoreceptor membranes (1998), Lipids, 33, 853-860.
[Ogino 1999] Ogino, C.; Negi, Y.; Matsumiya, T.; Nakaoka, K.; Kondo, A.; Kuroda, S.; Tokuyama, S.; Kikkawa, U.; Yamane, T.; Fukuda, H. Purification, characterization, and sequence determination of phospholipase D secreted by Streptoverticillium cinnamoneum (1999), J. Biochem., 125, 263-269.
[Shimbo 1993] Shimbo, K.; Iwasaki,Y.; Yamane, T.; Ina,K. Purification and properties of phospholipase D from Streptomyces antibioticus (1993), Biosci. Biotechnol. Biochem., 57, 1946-1948.
[Shimbo 1990] Shimbo, K.; Yano, H.; Miyamoto, Y. Purification and properties of phospholipase D from Streptomyces lydicus (1990), Agric. Biol. Chem., 54, 1189-1193.
[Ueda 2001] Ueda, N.; Liu, Q.; Yamanaka, K. Marked activation of the N-acylphosphatidylethanolamine-hydrolyzing phosphodiesterase by divalent cations (2001), Biochim. Biophys. Acta, 1532, 121-127.
[Aurich 2002] Aurich, I.; Durrschmidt, P.; Schierhorn, A.; Ulbrich-Hofmann, R. Production of octadecylphospho-L-serine by phospholipase D (2002), Biotechnol. Lett., 24, 585-590.
[Tang 2002] Tang, X.; Waksman, M.; Ely, Y.; Liscovitch, M. Characterization and regulation of yeast Ca2+-dependent phosphatidylethanolamine-phospholipase D activity (2002), Eur. J. Biochem., 269, 3821-3830.
[El Kirat 2002] El Kirat, K.; Besson, F.; Prigent, A.F.; Chauvet, J.P.; Roux, B. Role of calcium and membrane organization on phospholipase D localization and activity. Competition between a soluble and an insoluble substrate (2002), J. Biol. Chem., 277, 21231-21236.
[Lim 2002] Lim, S.K.; Choi, J.W.; Chung, M.H.; Lee, E.T.; Khang, Y.H.; Kim, S.D.; Nam, D.H. Production and characterization of extracellular phospholipase D from Streptomyces sp. YU100 (2002), J. Microbiol. Biotechnol., 12, 189-195.
[Bossi 2001] Bossi, L.; D'Arrigo, P.; Pedrocchi-Fantoni, G.; Mele, A.; Servi, S.; Leiros, I. The substrate requirements of phospholipase D (2001), J. Mol. Catal. B, 11, 433-438.
[Huang 2000] Huang, Y.; Zhang, X.Y.; Liu, F.; Chen, H.L. Regulation of phospholipase D from human hepatocarcinoma cell line by purine nucleotides and protein kinase A (2000), Mol. Cell. Biochem., 207, 3-8.
[Devlin 2000] Devlin, M.A.; Das, S.; Singh, I.; Bourgoin, S.; Brindley, D.N.; Ginsberg, J. The characterization of phospholipase D in FRTL-5 thyroid cells (2000), Mol. Cell. Endocrinol., 167, 107-115.
[Sharma 2001] Sharma, S.; Gupta, M.N. Purification of phospholipase D from Dacus carota by three-phase partitioning and its characterization (2001), Protein Expr. Purif., 21, 310-316.
[Meacci 2004] Meacci, E.; Cencetti, F.; Donati, C.; Nuti, F.; Becciolini, L.; Bruni, P. Sphingosine kinase activity is required for sphingosine-mediated phospholipase D activation in C2C12 myoblasts (2004), Biochem. J., 381, 655-663.
[Johansen 1996] Johansen, K.A.; Gill, R.E.; Vasil, M.L. Biochemical and molecular analysis of phospholipase C and phospholipase D activity in mycobacteria (1996), Infect. Immun., 64, 3259-3266.
[Chen 2004] Chen, J.S.; Exton, J.H. Regulation of phospholipase D2 activity by protein kinase Calpha (2004), J. Biol. Chem., 279, 22076-22083.
[Lu 2004] Lu, Y.B.; Wu, M.; Zhou, H.L. Changes of phospholipase D activity of rat peritoneal mast cells in degranulation (2004), Acta Pharmacol. Sin., 25, 104-109.
[Kam 2004a] Kam, Y.; Exton, J.H. Role of phospholipase D in the activation of protein kinase D by lysophosphatidic acid (2004), Biochem. Biophys. Res. Commun., 315, 139-143.
[Zouwail 2005] Zouwail, S.; Pettitt, T.R.; Dove, S.K.; Chibalina, M.V.; Powner, D.J.; Haynes, L.; Wakelam, M.J.; Insall, R.H. Phospholipase D activity is essential for actin localization and actin-based motility in Dictyostelium (2005), Biochem. J., 389, 207-214.
[Kuan 2005] Kuan, Y.H.; Lin, R.H.; Tsao, L.T.; Chen, Y.L.; Tzeng, C.C.; Wang, J.P. Inhibition of phospholipase D activation by CYL-26z in formyl peptide-stimulated neutrophils involves the blockade of RhoA activation (2005), Biochem. Pharmacol., 70, 901-910.
[Grab 2004] Grab, L.T.; Kearns, M.W.; Morris, A.J.; Daniel, L.W. Differential role for phospholipase D1 and phospholipase D2 in 12-O-tetradecanoyl-13-phorbol acetate-stimulated MAPK activation, Cox-2 and IL-8 expression (2004), Biochim. Biophys. Acta, 1636, 29-39.
[El Kirat.K.; Chauvet 2004] El Kirat.K.; Chauvet, J.P.; Roux, B.; Besson, F. Streptomyces chromofuscus phospholipase D interaction with lipidic activators at the air-water interface (2004), Biochim. Biophys. Acta, 1661, 144-153.
[Yang 2004] Yang, H.; Roberts, M.F. Expression and characterization of a heterodimer of Streptomyces chromofuscus phospholipase D (2004), Biochim. Biophys. Acta, 1703, 43-51.
[Oblozinsky 2005] Oblozinsky, M.; Ulbrich-Hofmann, R.; Bezakova, L. Head group specificity of phospholipase D isoenzymes from poppy seedlings (Papaver somniferum L.) (2005), Biotechnol. Lett., 27, 181-185.
[Kim 2006a] Kim, J.; Lee, Y.H.; Kwon, T.K.; Chang, J.S.; Chung, K.C.; Min, D.S. Phospholipase D prevents etoposide-induced apoptosis by inhibiting the expression of early growth response-1 and phosphatase and tensin homologue deleted on chromosome 10 (2006), Cancer Res., 66, 784-793.
[Tou 2005] Tou, J.S.; Gill, J.S. Lysophosphatidic acid increases phosphatidic acid formation, phospholipase D activity and degranulation by human neutrophils (2005), Cell. Signal., 17, 77-82.
[Varadharaj 2006] Varadharaj, S.; Steinhour, E.; Hunter, M.G.; Watkins, T.; Baran, C.P.; Magalang, U.; Kuppusamy, P.; Zweier, J.L.; Marsh, C.B.; Natarajan, V.; Parinandi, N.L. Vitamin C-induced activation of phospholipase D in lung microvascular endothelial cells: Regulation by MAP kinases (2006), Cell. Signal., 18, 1396-1407.
[Chien 2004] Chien, E.J.; Chen, C.C.; Chien, C.H.; Yeh, T.P.; Lu, L.M. Activation and up-regulation of phospholipase D expression by lipopolysaccharide in human peripheral T cells (2004), Chin. J. Physiol., 47, 203-209.
[Cohen 2004] Cohen, G.; Rubinstein, S.; Gur, Y.; Breitbart, H. Crosstalk between protein kinase A and C regulates phospholipase D and F-actin formation during sperm capacitation (2004), Dev. Biol., 267, 230-241.
[Kim 2004a] Kim, D.S.; Yoon, M.S.; Kim, T.W.; Han, J.S. Thyrotropin-releasing hormone increases phospholipase D activity through stimulation of protein kinase C in GH3 cells (2004), Endocrine, 23, 33-38.
[Uhm 2005] Uhm, T.B.; Li, T.; Bao, J.; Chung, G.; Ryu, D.D.Y. Analysis of phospholipase D gene from Streptoverticillium reticulum and the effect of biochemical properties of substrates on phospholipase D activity (2005), Enzyme Microb. Technol., 37, 641-647.
[Connolly 2006] Connolly, J.E.; Engebrecht, J. The Arf-GTPase-activating protein Gsc1p is essential for sporulation and regulates the phospholipase D Spo14p (2006), Eukaryot. Cell, 5, 112-124.
[Cadwallader 2004] Cadwallader, K.A.; Uddin, M.; Condliffe, A.M.; Cowburn, A.S.; White, J.F.; Skepper, J.N.; Ktistakis, N.T.; Chilvers, E.R. Effect of priming on activation and localization of phospholipase D-1 in human neutrophils (2004), Eur. J. Biochem., 271, 2755-2764.
[Kim 2004b] Kim, J.; Choi, B.H.; Jang, K.L.; Min do, S. Phospholipase D activity is elevated in hepatitis C virus core protein-transformed NIH3T3 mouse fibroblast cells (2004), Exp. Mol. Med., 36, 454-460.
[Kam 2004b] Kam, Y.; Exton, J.H. Role of phospholipase D1 in the regulation of mTOR activity by lysophosphatidic acid (2004), FASEB J., 18, 311-319.
[Paruch 2006] Paruch, S.; El-Benna, J.; Djerdjouri, B.; Marullo, S.; Perianin, A. A role of p44/42 mitogen-activated protein kinases in formyl-peptide receptor-mediated phospholipase D activity and oxidant production (2006), FASEB J., 20, 142-144.
[Tomassen 2004] Tomassen, S.F.; van der Wijk, T.; de Jonge, H.R.; Tilly, B.C. Activation of phospholipase D by osmotic cell swelling (2004), FEBS Lett., 566, 287-290.
[Laulagnier 2004] Laulagnier, K.; Grand, D.; Dujardin, A.; Hamdi, S.; Vincent-Schneider, H.; Lankar, D.; Salles, J.P.; Bonnerot, C.; Perret, B.; Record, M. PLD2 is enriched on exosomes and its activity is correlated to the release of exosomes (2004), FEBS Lett., 572, 11-14.
[Komati 2004] Komati, H.; Minasi, A.; Naro, F.; Lagarde, M.; Prigent, A.F.; Adamo, S.; Nemoz, G. Phorbol ester-induced differentiation of L6 myogenic cells involves phospholipase D activation (2004), FEBS Lett., 577, 409-414.
[Yoon 2005] Yoon, M.S.; Koo, J.B.; Hwang, J.H.; Lee, K.S.; Han, J.S. Activation of phospholipase D by 8-Br-cAMP occurs thrpugh novel pathway involving Src, Ras, and ERK in human endometrial stromal cells (2005), FEBS Lett., 579, 5635-5642.
[Lee 2004] Lee, H.Y.; Park, J.B.; Jang, I.H.; Chae, Y.C.; Kim, J.H.; Kim, I.S.; Suh, P.G.; Ryu, S.H. Munc-18-1 inhibits phospholipase D activity by direct interaction in an epidermal growth factor-reversible manner (2004), J. Biol. Chem., 279, 16339-16348.
[Kageyama 2004] Kageyama, A.; Oka, M.; Okada, T.; Nakamura, S.i.; Ueyama, T.; Saito, N.; Hearing, V.J.; Ichihashi, M.; Nishigori, C. Down-regulation of melanogenesis by phospholipase D2 through ubiquitin proteasome-mediated degradation of tyrosinase (2004), J. Biol. Chem., 279, 27774-27780.
[Pappan 2004] Pappan, K.; Zheng, L.; Krishnamoorthi, R.; Wang, X. Evidence for and characterization of Ca2+ binding to the catalytic region of Arabidopsis thaliana phospholipase Dbeta (2004), J. Biol. Chem., 279, 47833-47839.
[Stahelin 2004] Stahelin, R.V.; Ananthanarayanan, B.; Blatner, N.R.; Singh, S.; Bruzik, K.S.; Murray, D.; Cho, W. Mechanism of membrane binding of the phospholipase D1 PX domain (2004), J. Biol. Chem., 279, 54918-54926.
[Chae 2005] Chae, Y.C.; Lee, S.; Lee, H.Y.; Heo, K.; Kim, J.H.; Suh, P.G.; Ryu, S.H. Inhibition of muscarinic receptor-linked phospholipase D activation by association with tubulin (2005), J. Biol. Chem., 280, 3723-3730.
[Kim 2006b] Kim, J.H.; Kim, H.W.; Jeon, H.; Suh, P.G.; Ryu, S.H. Phospholipase D1 regulates cell migration in a lipase activity-independent manner (2006), J. Biol. Chem., 281, 15747-15756.
[Henage 2006] Henage, L.G.; Exton, J.H.; Brown, H.A. Kinetic analysis of a mammalian phospholipase D: Allosteric modulation by monomeric GTPases, protein kinase C, and polyphosphoinositides (2006), J. Biol. Chem., 281, 3408-3417.
[LaLonde 2005] LaLonde, M.M.; Janssens, H.; Rosenbaum, E.; Choi, S.Y.; Gergen, J.P.; Colley, N.J.; Stark, W.S.; Frohman, M.A. Regulation of phototransduction responsiveness and retinal degeneration by a phospholipase D-generated signaling lipid (2005), J. Cell Biol., 169, 471-479.
[Lee 2005] Lee, J.S.; Kim, J.H.; Jang, I.H.; Kim, H.S.; Han, J.M.; Kazlauskas, A.; Yagisawa, H.; Suh, P.G.; Ryu, S.H. Phosphatidylinositol (3,4,5)-triphosphate specifically interacts with the phox homology domain of phospholipase D1 and stimulates its activity (2005), J. Cell Sci., 118, 4405-4413.
[Teotia 2004] Teotia, S.; Gupta, M.N. Purification of phospholipase D by two-phase affinity extraction (2004), J. Chromatogr. A, 1025, 297-301.
[Peng 2005] Peng, Z.; Beaven, M.A. An essential role for phospholipase D in the activation of protein kinase C and degranulation in mast cells (2005), J. Immunol., 174, 5201-5208.
[Kurz 2004b] Kurz, T.; Kemken, D.; Mier, K.; Weber, I.; Richardt, G. Human cardiac phospholipase D activity is tightly controlled by phosphatidylinositol 4,5-bisphosphate (2004), J. Mol. Cell. Cardiol., 36, 207-211.
[Weismüller 2004] Weismüller, T.; Klein, J.; Löffelholz, K. Effects of norepinephrine and cardiotrophin-1 on phospholipase D activity and incorporation of myristic acid into phosphatidylcholine in rat heart (2004), J. Pharm. Sci., 95, 335-340.
[Albert 2005] Albert, A.P.; Piper, A.S.; Large, W.A. Role of phospholipase D and diacylglycerol in activating constitutive TRPC-like cation channels in rabbit ear artery myocytes (2005), J. Physiol., 566, 769-780.
[Karakurt 2004] Karakurt, Y.; Huber, D.J. Ethylene-induced gene expression, enzyme activities, and water soaking in immature and ripe watermelon (Citrullus lanatus) fruit (2004), J. Plant Physiol., 161, 381-388.
[Kabachevskaya 2006] Kabachevskaya, A.M.; Liakhnovich, G.V.; Kisel, M.A.; Volotovski, I.D. Red/far-red light modulates phospholipase D activity in oat seedlings: Relation of enzyme photosensitivity to photosynthesis (2006), J. Plant Physiol., 164, 108-110.
[Ahn 2005] Ahn, E.K.; Lim, O.K.; Nam, H.Y.; Kim, H.J.; Chung, N.; Bae, G.N.; Lim, Y. Silica induced phospholipase D (PLD) activation in Rat2 fibroblasts (2005), J. Toxicol. Public Health, 21, 291-295.
[Ueda 2005] Ueda, N.; Okamoto, Y.; Morishita, J. N-acylphosphatidylethanolamine-hydrolyzing phospholipase D: a novel enzyme of the beta-lactamase fold family releasing anandamide and other N-acylethanolamines (2005), Life Sci., 77, 1750-1758.
[Sato 2004] Sato, R.; Itabashi, Y.; Suzuki, A.; Hatanaka, T.; Kuksis, A. Effect of temperature on the stereoselectivity of phospholipase D toward glycerol in the transphosphatidylation of phosphatidylcholine to phosphatidylglycerol (2004), Lipids, 39, 1019-1023.
[Pasquare 2004] Pasquare, S.J.; Salvador, G.A.; Giusto, N.M. Phospholipase D and phosphatidate phosphohydrolase activities in rat cerebellum during aging (2004), Lipids, 39, 553-560.
[Singh 2005] Singh, A.T.K.; Frohman, M.A.; Stern, P.H. Parathyroid hormone stimulates phosphatidylethanolamine hydrolysis by phospholipase D in osteoblastic cells (2005), Lipids, 40, 1135-1140.
[Mateos 2006] Mateos, M.V.; Uranga, R.M.; Salvador, G.A.; Giusto, N.M. Coexistence of phosphatidylcholine-specific phospholipase C and phospholipase D activities in rat cerebral cortex synaptosomes (2006), Lipids, 41, 273-280.
[Komati 2005] Komati, H.; Naro, F.; Mebarek, S.; de Arcangelis, V.; Adamo, S.; Lagarde, M.; Prigent, A.F.; Nemoz, G. Phospholipase D is involved in myogenic differentiation though remodeling of actin cytoskeleton (2005), Mol. Biol. Cell, 16, 1232-1244.
[Hui 2004] Hui, L.; Abbas, T.; Pielak, R.M.; Joseph, T.; bargonetti, J.; Foster, D.A. Phospholipase D elevates the level of MDM2 and suppresses DNA damage-induced increase in p53 (2004), Mol. Cell. Biol., 24, 5677-5686.
[Choi 2004] Choi, J.S.; Park, H.J.; Jo, Y.C.; Chun, M.H.; Chung, J.W.; Kim, J.M.; Min, D.S.; Lee, M.Y. Immunohistochemical localization of phospholipase D2 in embryonic rat brain (2004), Neurosci. Lett., 357, 147-151.
[BBargmann 2006] BBargmann, B.O.; Laxalt, A.M.; Riet, B.T.; Schouten, E.; van Leeuwen, W.; Dekker, H.L.; de Koster, C.G.; Haring, M.A.; Munnik, T. LePLDbeta1 activation and relocalization in suspension-cultured tomato cells treated with xylanase (2006), Plant J., 45, 358-368.
[Zonia 2004] Zonia, L.; Munnik, T. Osmotically induced cell swelling versus cell shrinking elicits specific changes in phospholipid signals in tobacco pollen tubes (2004), Plant Physiol., 134, 813-823.
[Hornberger 2006] Hornberger, T.A.; Chu, W.K.; mak, Y.W.; Hsiung, J.W.; Huang, S.A.; Chien, S. The role of phospholipase D and phosphatidic acid in the mechanical activation of mTOR signaling in skeletal muscle (2006), Proc. Natl. Acad. Sci. USA, 103, 4741-4746.
[Motes 2005] Motes, C.M.; Pechter, P.; Yoo, C.M.; Wang, Y.S.; Chapman, K.D.; Blancaflor, E.B. Differential effects of two phospholipase D inhibitors, 1-butanol and N-acylethanolamine, on in vivo cytoskeletal organization and Arabidopsis seedling growth (2005), Protoplasma, 226, 109-123.
[Kotel'nikova 2004] Kotel'nikova, I.M.; Nekrasov, E.V.; Krylov, A.V. Effect of tobacco mosaic virus on phospholipid content and phospholipase D activity in tobacco leaves (2004), Russ. J. Plant Physiol., 51, 63-69.
[Benitez-Rajal 2006] Benitez-Rajal, J.; Lorite, M.J.; Burt, A.D.; Day, C.P.; Thompson, M.G. Phospholipase D and extracellular signal-regulated kinase in hepatic stellate cells: effects of platelet-derived growth factor and extracellular nucleotides (2006), Am. J. Physiol. Gastrointest. Liver Physiol., 291, G977-G986.
[Simkhada 2007] Simkhada, J.R.; Cho, S.S.; Lee, H.J.; Yoo, J.C. Purification and biochemical properties of phospholipase D (PLD57) produced by Streptomyces sp. CS-57 (2007), Arch. Pharm. Res., 30, 1302-1308.
[Cho 2007] Cho, J.H.; Hong, S.K.; Kim, E.Y.; Park, S.Y.; Park, C.H.; Kim, J.M.; Kwon, O.J.; Kwon, S.J.; Lee, K.S.; Han, J.S. Overexpression of phospholipase D suppresses taxotere-induced cell death in stomach cancer cells (2007), Biochim. Biophys. Acta, 1783, 912-923.
[Wagner 2007] Wagner, K.; Brezesinski, G. Phospholipase D activity is regulated by product segregation and the structure formation of phosphatidic acid within model membranes (2007), Biophys. J., 93, 2373-2383.
[Tsuruta 2007] Tsuruta, H.; Hayashi, R.; Ohkawa, H.; Ohkatsu, N.; Morimoto, M.; Nishimoto, K.; Santou, S.; Aizono, Y. Characterisitics and gene cloning of phospholipase D of the psychrophile, Shewanella sp. (2007), Biosci. Biotechnol. Biochem., 71, 2534-2542.
[LaLonde 2006] LaLonde, M.; Janssens, H.; Yun, S.; Crosby, J.; Redina, O.; Olive, V.; Altshuller, Y.M.; Choi, S.Y.; Du, G.; Gergen, J.P.; Frohman, M.A. A role for phospholipase D in Drosophila embryonic cellularization (2006), BMC Dev. Biol., 6, 60.
[Gadir 2007] Gadir, N.; Lee, E.; Garcia, A.; Toschi, A.; Foster, D.A. Suppression of TGFbeta signaling by phospholipase D (2007), Cell Cycle, 6, 2840-2845.
[Edwards 2006] Edwards, J.L.; Apicella, M.A. Neisseria gonorrhoeae PLD directly interacts with Akt kinase upon infection of primary, human, cervical epithelial cells (2006), Cell. Microbiol., 8, 1253-1271.
[Paruch 2007] Paruch, S.; Heinis, M.; Lemay, J.; Hoeffel, G.; Maranon, C.; Hosmalin, A.; Perianin, A. CCR5 signaling through phospholipase D involves p44/42 MAP-kinases and promotes HIV-1 LTR-directed gene expression (2007), FASEB J., 21, 4038-4046.
[Kato 2007] Kato, Y.; Ozawa, S.; Tsukuda, M.; Kubota, E.; Miyazaki, K.; St-Pierre, Y.; Hata, R. Acidic extracellular pH increases calcium influx-triggered phospholipase D activity along with acidic sphingomyelinase activation to induce matrix metalloproteinase-9 expression in mouse metastatic melanoma (2007), FEBS J., 274, 3171-3183.
[Birbes 2006] Birbes, H.; Zeiller, C.; Komati, H.; Nemoz, G.; Lagarde, M.; Prigent, A.F. Phospholipase D protects ECV304 cells against TNFalpha-induced apoptosis (2006), FEBS Lett., 580, 6224-6232.
[Alvarez-Breckenridge 2007] Alvarez-Breckenridge, C.A.; Waite, K.A.; Eng, C. PTEN regulates phospholipase D and phospholipase C (2007), Hum. Mol. Genet., 16, 1157-1163.
[Krisanaprakornkit 2008] Krisanaprakornkit, S.; Chotjumlong, P.; Kongtawelert, P.; Reutrakul, V. Involvement of phospholipase D in regulating expression of anti-microbial peptide human beta-defensin-2 (2008), Int. Immunol., 20, 21-29.
[Khatoon 2007] Khatoon, H.; Talat, S.; Younus, H. Identification and partial characterization of a highly active and stable phospholipase D from Brassica juncea seeds (2007), Int. J. Biol. Macromol., 40, 232-236.
[Iyer 2006] Iyer, S.S.; Agrawal, R.S.; Thompson, C.R.; Thompson, S.; Barton, J.A.; Kusner, D.J. Phospholipase D1 regulates phagocyte adhesion (2006), J. Immunol., 176, 3686-3696.
[Fedeli 2006] Fedeli, C.; Carrea, G.; Monti, D. On the effects of site-specific mutations on activity and expression of the Streptomyces PMF phospholipase D (2006), J. Mol. Catal. B, 41, 1-7.
[Benzaria 2007] Benzaria, A.; Meskini, N.; Dubois, M.; Nemoz, G.; Lagarde, M.; Prigent, A.F. Phospholipase D as a potential target for the antiproliferative effects of polyunsaturated fatty acids in rat thymocytes (2007), J. Nutr. Biochem., 18, 228-235.
[Lee 2006] Lee, C.S.; Kim, I.S.; Park, J.B.; Lee, M.N.; Lee, H.Y.; Suh, P.G.; Ryu, S.H. The phox homology domain of phospholipase D activates dynamin GTPase activity and accelerates EGFR endocytosis (2006), Nat. Cell Biol., 8, 477-484.
[Rose 2006] Rose, T.M.; Prestwich, G.D. Synthesis and evaluation of fluorogenic substrates for phospholipase D and phospholipase C (2006), Org. Lett., 8, 2575-2578.
[Navari-Izzo 2006] Navari-Izzo, F.; Cestone, B.; Cavallini, A.; Natali, L.; Giordani, T.; Quartacci, M.F. Copper excess triggers phospholipase D activity in wheat roots (2006), Phytochemistry, 67, 1232-1242.
[Li 2006] Li, M.; Welti, R.; Wang, X. Quantitative profiling of Arabidopsis polar glycerolipids in response to phosphorus starvation. Roles of phospholipases D zeta1 and D zeta2 in phosphatidylcholine hydrolysis and digalactosyldiacylglycerol accumulation in phosphorus-starved plants (2006), Plant Physiol., 142, 750-761.
[Mao 2007] Mao, L.; Wang, G.; Zhu, C.; Pang, H. Involvement of phospholipase D and lipoxygenase in response to chilling stress in postharvest cucumber fruits (2007), Plant Sci., 172, 400-405.
[Ben Ali 2007] Ben Ali, Y.; Carriere, F.; Abousalham, A. High-level constitutive expression in Pichia pastoris and one-step purification of phospholipase D from cowpea (Vigna unguiculata L. Walp) (2007), Protein Expr. Purif., 51, 162-169.
[Uesugi 2007] Uesugi, Y.; Arima, J.; Iwabuchi, M.; Hatanaka, T. C-terminal loop of Streptomyces phospholipase D has multiple functional roles (2007), Protein Sci., 16, 197-207.
[Kim 2010] Kim, M.; Moon, C.; Kim, H.; Shin, M.K.; Min, D.S.; Shin, T. Developmental levels of phospholipase D isozymes in the brain of developing rats (2010), Acta Histochem., 112, 81-91.
[Cho 2008] Cho, E.Y.; Yun, C.H.; Chae, H.Z.; Chae, H.J.; Ahn, T. Lysophosphatidylserine-induced functional switch of human cytochrome P450 1A2 and 2E1 from monooxygenase to phospholipase D (2008), Biochem. Biophys. Res. Commun., 376, 584-589.
[Simkhada 2009a] Simkhada, J.R.; Lee, H.J.; Jang, S.Y.; Kim, J.H.; Lee, H.C.; Sohng, J.K.; Yoo, J.C. A novel low molecular weight phospholipase D from Streptomyces sp. CS684 (2009), Biores. Technol., 100, 1388-1393.
[Simkhada 2009b] Simkhada, J.R.; Lee, H.J.; Jang, S.Y.; Cho, S.S.; Park, E.J.; Sohng, J.K.; Yoo, J.C. A novel alkalo- and thermostable phospholipase D from Streptomyces olivochromogenes (2009), Biotechnol. Lett., 31, 429-435.
[Disse 2009] Disse, J.; Vitale, N.; Bader, M.F.; Gerke, V. Phospholipase D1 is specifically required for regulated secretion of von Willebrand factor from endothelial cells (2009), Blood, 113, 973-980.
[Apostolakos 2008] Apostolakos, P.; Panteris, E.; Galatis, B. The involvement of phospholipases C and D in the asymmetric division of subsidiary cell mother cells of Zea mays (2008), Cell Motil. Cytoskeleton, 65, 863-875.
[Dippe 2008] Dippe, M.; Mrestani-Klaus, C.; Schierhorn, A.; Ulbrich-Hofmann, R. Phospholipase D-catalyzed synthesis of new phospholipids with polar head groups (2008), Chem. Phys. Lipids, 152, 71-77.
[Kuppe 2008] Kuppe, K.; Kerth, A.; Blume, A.; Ulbrich-Hofmann, R. Calcium-induced membrane microdomains trigger plant phospholipase D activity (2008), ChemBioChem, 9, 2853-2859.
[Khatoon 2008] Khatoon, H.; Talat, S.; Younus, H. Phospholipase D from Allium sativum bulbs: A highly active and thermal stable enzyme (2008), Int. J. Biol. Macromol., 42, 380-385.
[Bargmann 2009b] Bargmann, B.O.; Laxalt, A.M.; ter Riet, B.; van Schooten, B.; Merquiol, E.; Testerink, C.; Haring, M.A.; Bartels, D.; Munnik, T. Multiple PLDs required for high salinity and water deficit tolerance in plants (2009), Plant Cell Physiol., 50, 78-89.
[Masayama 2009] Masayama, A.; Tsukada, K.; Ikeda, C.; Nakano, H.; Iwasaki, Y. Isolation of phospholipase D mutants having phosphatidylinositol-synthesizing activity with positional specificity on myo-inositol (2009), ChemBioChem, 10, 559-564.
[Monreal 2010] Monreal, J.A.; Lopez-Baena, F.J.; Vidal, J.; Echevarria, C.; Garcia-Maurino, S. Involvement of phospholipase D and phosphatidic acid in the light-dependent up-regulation of sorghum leaf phosphoenolpyruvate carboxylase-kinase (2010), J. Exp. Bot., 61, 2819-2827.
[Taves 2008] Taves, J.; Rastedt, D.; Canine, J.; Mork, D.; Wallert, M.A.; Provost, J.J. Sodium hydrogen exchanger and phospholipase D are required for alpha1-adrenergic receptor stimulation of metalloproteinase-9 and cellular invasion in CCL39 fibroblasts (2008), Arch. Biochem. Biophys., 477, 60-66.